2-dehydro-3-deoxy-D-pentonate aldolase
Rhea reaction RHEA:20609

Enzyme classification: EC 4.1.2.28, 2-dehydro-3-deoxy-D-pentonate aldolase
Equation: 2-dehydro-3-deoxy-D-arabinonate = glycolaldehyde + pyruvate
Left side:
- 2-dehydro-3-deoxy-D-arabinonate: CHEBI:16699; formula C5H7O5, charge -1; SMILES O=C([O-])C(=O)C[C@H](O)CO
Right side:
- glycolaldehyde: CHEBI:17071; formula C2H4O2, charge 0; SMILES O=CCO
- pyruvate: CHEBI:15361; formula C3H3O3, charge -1; SMILES CC(=O)C(=O)[O-]
Reaction SMILES (left to right): O=C([O-])C(=O)C[C@H](O)CO>>[H]C(=O)CO.CC(=O)C(=O)[O-]
Status: approved, chemically balanced.
Gene Ontology function: GO:0047440 2-dehydro-3-deoxy-D-pentonate aldolase activity
Cross-references: EcoCyc 4.1.2.28-RXN; MetaCyc 4.1.2.28-RXN; KEGG R01782

Enzymes curated in Swiss-Prot (2 proteins, 1 organisms):
- Escherichia coli (strain K12): yjhH, Probable 2-dehydro-3-deoxy-D-pentonate aldolase YjhH (P39359; curator inference; PMID:23233208); yagE, Putative 2-dehydro-3-deoxy-D-gluconate aldolase YagE (P75682; curator inference; PMID:23233208)

Literature: PMID:4423285, PMID:7154955, PMID:23233208, PMID:31914410
